# Human calcitonin Drug Metabolism (SMP0128090)

Organism: Homo sapiens
Category: Metabolite Pathway / Metabolic

## Proteins
Calcitonin (CALCA, P01258)

## Compounds and other labels in the diagram
Amino acids; Protein